Organism: Streptococcus agalactiae serotype III (strain NEM316)

Member: Phosphate acyltransferase, gene plsX (gbs0021), UniProt P65740, EC 2.3.1.274
  a fatty acyl-[ACP] + phosphate = an acyl phosphate + holo-[ACP] [RHEA:42292]
  Location: Cytoplasm
  Function: Catalyzes the reversible formation of acyl-phosphate (acyl-PO(4)) from acyl-[acyl-carrier-protein] (acyl-ACP). This enzyme utilizes acyl-ACP as fatty acyl donor, but not acyl-CoA.
  Evidence for the pathway: by sequence model
Member: Glycerol-3-phosphate acyltransferase, gene plsY (gbs1230), UniProt P67166, EC 2.3.1.275
  an acyl phosphate + sn-glycerol 3-phosphate = a 1-acyl-sn-glycero-3-phosphate + phosphate [RHEA:34075]
  Location: Cell membrane; Multi-pass membrane protein
  Function: Catalyzes the transfer of an acyl group from acyl-phosphate (acyl-PO(4)) to glycerol-3-phosphate (G3P) to form lysophosphatidic acid (LPA). This enzyme utilizes acyl-phosphate as fatty acyl donor, but not acyl-CoA or acyl-ACP.
  Evidence for the pathway: by sequence model

Pathway: phospholipid metabolism (lipid metabolism) in Streptococcus agalactiae serotype III (strain NEM316).
